MNXR202758: reaction in the MetaNetX namespace

Reaction: 2-Dehydro-D-glucose (MNXM1104378) + L-phenylalanine (MNXM741664) = (2S)-3-phenyl-2-[(E)-{[(2R,3S,4R,5R)-2,3,4,5-tetrahydroxyoxan-2-yl]methylidene}amino]propanoate (MNXM1409468) + H(+) (MNXM1) + H2O (WATER)
Mass and charge balanced.
Compounds:
- 2-Dehydro-D-glucose (MNXM1104378; keggC:C02779), C6H10O6, charge 0, SMILES O=C1[C@H](O)O[C@H](CO)[C@@H](O)[C@@H]1O
- L-phenylalanine (MNXM741664; chebi:58095), C9H11NO2, charge 0, SMILES [NH3+][C@@H](CC1=CC=CC=C1)C(=O)[O-]
- (2S)-3-phenyl-2-[(E)-{[(2R,3S,4R,5R)-2,3,4,5-tetrahydroxyoxan-2-yl]methylidene}amino]propanoate (MNXM1409468; chebi:228154), C15H18NO7, charge -1, SMILES O=C([O-])[C@H](CC1=CC=CC=C1)/N=C/[C@@]1(O)OC[C@@H](O)[C@@H](O)[C@@H]1O
- H(+) (MNXM1; mnx:PROTON), H, charge 1, SMILES [H+]
- H2O (WATER; mnx:WATER), H2O, charge 0, SMILES [H]O[H]

The same reaction in each source database:
- Rhea 77863: (2S)-3-phenyl-2-[(E)-{[(2R,3S,4R,5R)-2,3,4,5-tetrahydroxyoxan-2-yl]methylidene}amino]propanoate + H2O + H(+) = 2-dehydro-D-glucose + L-phenylalanine
